EC 2.3.3.2: decylcitrate synthase (BRENDA)
Reaction: lauroyl-CoA + H2O + oxaloacetate = (2S,3S)-2-hydroxytridecane-1,2,3-tricarboxylate + CoA
Class: Transferases > Acyltransferases > Acyl groups converted into alkyl groups on transfer
Synonyms: (2S,3S)-2-hydroxytridecane-1,2,3-tricarboxylate oxaloacetate-lyase (CoA-acylating), 2-decylcitrate synthase, EC 4.1.3.23

Protein:
- Talaromyces trachyspermus, Talaromyces trachyspermus Lehman [Mahlen 1971, Mahlen 1968]

Natural substrates and products:
- lauroyl-CoA + H2O + oxaloacetate -> (2S,3S)-2-hydroxytridecane-1,2,3-tricarboxylate + CoA; Talaromyces trachyspermus, Talaromyces trachyspermus Lehman [Mahlen 1971]

Substrates and products:
- 11-formamidoundecanoyl-CoA + H2O + oxaloacetate -> (2S,3S)-2-hydroxy-11-formamidotridecanoyl + CoA; Talaromyces trachyspermus, Talaromyces trachyspermus Lehman [Mahlen 1971]
- acetyl-CoA + H2O + oxaloacetate -> citrate + CoA; Talaromyces trachyspermus [Mahlen 1968]
- butanoyl-CoA + H2O + oxaloacetate -> (2S,3S)-2-hydroxyhexane-1,2,3-tricarboxylate + CoA; Talaromyces trachyspermus [Mahlen 1968]
- decanoyl-CoA + H2O + oxaloacetate -> (2S,3S)-2-hydroxydodecane-1,2,3-tricarboxylate + CoA; Talaromyces trachyspermus, Talaromyces trachyspermus Lehman [Mahlen 1968]
- lauroyl-CoA + H2O + 2-oxoglutarate -> ?; Talaromyces trachyspermus, Talaromyces trachyspermus Lehman [Mahlen 1968]
- lauroyl-CoA + H2O + oxaloacetate -> (2S,3S)-2-hydroxytridecane-1,2,3-tricarboxylate + CoA; Talaromyces trachyspermus, Talaromyces trachyspermus Lehman [Mahlen 1968]
- lauroyl-CoA + H2O + pyruvate -> ?; Talaromyces trachyspermus, Talaromyces trachyspermus Lehman [Mahlen 1968]
- myristoyl-CoA + H2O + oxaloacetate -> (2S,3S)-2-hydroxypentadecane-1,2,3-tricarboxylate + CoA; Talaromyces trachyspermus [Mahlen 1968]
- octanoyl-CoA + H2O + oxaloacetate -> (2S,3S)-2-hydroxydecane-1,2,3-tricarboxylate + CoA; Talaromyces trachyspermus, Talaromyces trachyspermus Lehman [Mahlen 1968]
- palmitoyl-CoA + H2O + oxaloacetate -> (2S,3S)-2-hydroxyheptadecane-1,2,3-tricarboxylate + CoA; Talaromyces trachyspermus [Mahlen 1968]
- phenylacetyl-CoA + H2O + oxaloacetate -> phenylcitrate + CoA; Talaromyces trachyspermus [Mahlen 1968]

Inhibitors (-):
- 5,5'-dithio-bis-(2-nitrobenzoic acid); Talaromyces trachyspermus [Mahlen 1971]
- acetyl-CoA; Talaromyces trachyspermus [Mahlen 1971]
- CoASSCoA; Talaromyces trachyspermus [Mahlen 1971]
- iodoacetamide; Talaromyces trachyspermus [Mahlen 1971]
- lauroyl-CoA (strong substrate inhibition, does not follow Michaelis-Menten kinetics); Talaromyces trachyspermus [Mahlen 1971, Mahlen 1968]
- N-ethylmaleimide; Talaromyces trachyspermus [Mahlen 1971]
- NADH (at 5 mM, slight inhibition); Talaromyces trachyspermus [Mahlen 1971]
- p-chloromercuribenzoate; Talaromyces trachyspermus [Mahlen 1971]
- palmitoyl-CoA; Talaromyces trachyspermus [Mahlen 1971]

KM:
- 0.0001 mM for lauroyl-CoA; Talaromyces trachyspermus [Mahlen 1971]
- 0.03 mM for 11-formamidoundecanoyl-CoA; Talaromyces trachyspermus [Mahlen 1971]
- 0.035 mM for oxaloacetate (at 0.021 mM lauroyl-CoA); Talaromyces trachyspermus [Mahlen 1971]
- 1.2 mM for oxaloacetate; Talaromyces trachyspermus [Mahlen 1968]

Subunits:
- dimer (2 * 45000, SDS-PAGE); Talaromyces trachyspermus [Mahlen 1971]

Molecular weight:
- 45000 Da (2 * 45000, SDS-PAGE); Talaromyces trachyspermus [Mahlen 1971]
- 90000 Da (gel filtration); Talaromyces trachyspermus [Mahlen 1971]

pH optimum:
- 9 (above this pH); Talaromyces trachyspermus [Mahlen 1968]

Temperature optimum:
- 30-35 °C; Talaromyces trachyspermus [Mahlen 1968]

Stability:
- thiols such as mercaptoethanol or cysteine stabilize; Talaromyces trachyspermus [Mahlen 1968]

Storage:
- -18°C, 0.5 M (NH4)2SO4, 20% activity loss, 2 months; Talaromyces trachyspermus [Mahlen 1971]
- 0°C, enzyme concentration 2 mg/ml, 80 h, 50% activity; Talaromyces trachyspermus [Mahlen 1968]

References:
[Mahlen 1971] Mahlen, A. Properties of 2-decylcitrate synthase from Penicillium spiculisporum Lehman (1971), Eur. J. Biochem., 22, 104-114.
[Mahlen 1968] Mahlen, A.; Gatenbeck, S. A metabolic variation in Penicillium spiculisporum Lehman (1968), Acta Chem. Scand., 22, 2617-2623.